EC 1.11.1.8: iodide peroxidase

Other names: iodinase; thyroid peroxidase; thyroperoxidase; TPO
Class: Oxidoreductases (EC 1.-.-.-) > Acting on a peroxide as acceptor (EC 1.11.-.-) > Peroxidases (EC 1.11.1.-)
Reaction catalysed:
- 2 iodide + H2O2 + 2 H(+) = diiodine + 2 H2O
- [thyroglobulin]-L-tyrosine + iodide + H2O2 + H(+) = [thyroglobulin]-3-iodo-L-tyrosine + 2 H2O
- [thyroglobulin]-3-iodo-L-tyrosine + iodide + H2O2 + H(+) = [thyroglobulin]-3,5-diiodo-L-tyrosine + 2 H2O
- 2 [thyroglobulin]-3,5-diiodo-L-tyrosine + H2O2 = [thyroglobulin]-L-thyroxine + [thyroglobulin]-dehydroalanine + 2 H2O
- [thyroglobulin]-3-iodo-L-tyrosine + [thyroglobulin]-3,5-diiodo-L-tyrosine + H2O2 = [thyroglobulin]-3,3',5-triiodo-L-thyronine + [thyroglobulin]-dehydroalanine + 2 H2O
Rhea reactions: 2 iodide + H2O2 + 2 H(+) = diiodine + 2 H2O (RHEA:23336); [thyroglobulin]-L-tyrosine + iodide + H2O2 + H(+) = [thyroglobulin]-3-iodo-L-tyrosine + 2 H2O (RHEA:48956); [thyroglobulin]-3-iodo-L-tyrosine + iodide + H2O2 + H(+) = [thyroglobulin]-3,5-diiodo-L-tyrosine + 2 H2O (RHEA:48960); 2 [thyroglobulin]-3,5-diiodo-L-tyrosine + H2O2 = [thyroglobulin]-L-thyroxine + [thyroglobulin]-dehydroalanine + 2 H2O (RHEA:48964); [thyroglobulin]-3-iodo-L-tyrosine + [thyroglobulin]-3,5-diiodo-L-tyrosine + H2O2 = [thyroglobulin]-3,3',5-triiodo-L-thyronine + [thyroglobulin]-dehydroalanine + 2 H2O (RHEA:48968)
Comments:
- Thyroid peroxidase catalyzes the biosynthesis of the thyroid hormones L-thyroxine and triiodo-L-thyronine.
- It catalyzes both the iodination of tyrosine residues in thyroglobulin (forming mono- and di-iodinated forms) and their coupling to form either L-thyroxine or triiodo-L-thyronine.
Cofactors recorded on its proteins: Ca(2+) (5), heme b (5)
Pathways recorded on its proteins:
- Hormone biosynthesis; thyroid hormone biosynthesis (5)

Swiss-Prot proteins (5 in 5 organisms):
- Canis lupus familiaris (Dog) (Canis familiaris): TPO (Q8HYB7)
- Homo sapiens (Human): TPO (P07202)
- Mus musculus (Mouse): Tpo (P35419)
- Rattus norvegicus (Rat): Tpo (P14650)
- Sus scrofa (Pig): TPO (P09933)
